Pathway figure: Long Noncoding RNA H19: A Novel Oncogene in Liver Cancer
Paper: Long Noncoding RNA H19: A Novel Oncogene in Liver Cancer. Yanyan Wang, et al. Noncoding RNA. 2023 Apr;9(2):19. PMC10037657, F2
Candidate Homo sapiens genes, from OCR of the figure and alias matching: H19, CDC42, PAK1, TWIST1, ZEB1, NDUFA13, LIMK1, MAPK1
Candidate Mus musculus genes, from OCR of the figure and alias matching: H19, Cdc42, Pak1, Twist1, Zeb1, Limk1, Mapk1

Caption: LncRNA H19 functions as miRNA sponges in HCC. (A) LncRNA H19 sponged miRNA-22, promoting the development of HCC. (B) LncRNA H19 sponged miR-326, thus increasing the expression of TWIST1, eventually promoting the development of HCC. (C) LncRNA H19 sponged miR-15b, thus activating the CDC42/PAK1 signaling pathway, promoting the development of HCC. (D) LncRNA H19 sponged miR-520a-3p, thus increasing the expression of LIMK1, eventually promoting the development of HCC. (E) LncRNA H19 sponged miR-193b, thus increasing the expression of MAPK1, eventually promoting the development of HCC. (F) LncRNA H19 sponged miR-200b-3p, thus upregulating the expression of zinc finger E-box binding homeobox 1 (ZEB1), eventually promoting the development of HCC.
